Laurinterol
KEGG compound C17136

Properties
Formula: C15H19BrO
Exact mass: 294.0619
Mol weight: 295.21

Cross-references
CAS: 10539-87-4
PubChem: 135626090
KNApSAcK: C00012539
